EC 2.4.1.296: anthocyanidin 3-O-coumaroylrutinoside 5-O-glucosyltransferase

Class: Transferases (EC 2.-.-.-) > Glycosyltransferases (EC 2.4.-.-) > Hexosyltransferases (EC 2.4.1.-)
Reaction catalysed:
- an anthocyanidin 3-O-[2-O-(4-coumaroyl)-alpha-L-rhamnosyl-(1->6)-beta-D-glucoside] + UDP-alpha-D-glucose = an anthocyanidin 3-O-[2-O-(4-coumaroyl)-alpha-L-rhamnosyl-(1->6)-beta-D-glucoside] 5-O-beta-D-glucoside + UDP + H(+)
Rhea reactions: an anthocyanidin 3-O-[2-O-(4-coumaroyl)-alpha-L-rhamnosyl-(1->6)-beta-D-glucoside] + UDP-alpha-D-glucose = an anthocyanidin 3-O-[2-O-(4-coumaroyl)-alpha-L-rhamnosyl-(1->6)-beta-D-glucoside] 5-O-beta-D-glucoside + UDP + H(+) (RHEA:35635)
Comments:
- Isolated from the plant Petunia hybrida.
- It does not act on an anthocyanidin 3-O-rutinoside.
